Pathway figure: H2O2 regulation pathway, which may be dependent on ROS generation of flg22 and the Ca2+ regulation pathway in SC15-infected soybeans
Paper: WGCNA Reveals Hub Genes and Key Gene Regulatory Pathways of the Response of Soybean to Infection by Soybean mosaic virus. Jingping Niu, et al. Genes (Basel). 2024 May;15(5). PMC11120672, F9

Caption: Diagram of the H2O2 regulation pathway, which may be dependent on ROS generation of flg22 and the Ca2+ regulation pathway in SC15-infected soybeans. Purple dotted box refers to flg22 and the Ca2+ regulation pathway, grey dotted box refers to the H2O2 regulation pathway. The yellow parts indicate the presence of the corresponding DEGs
